# ankyrin repeat domain-containing protein 54
KEGG ortholog K21442
Symbol: ANKRD54

Functional classification
- KEGG Orthology (KO) > Brite Hierarchies > Protein families: genetic information processing > Membrane trafficking
- Membrane trafficking > Exocytosis > Calcium ion-dependent exocytosis > Kinases and associated proteins

Genes in model organisms
- Homo sapiens (human): ANKRD54
- Mus musculus (house mouse): Ankrd54
- Drosophila melanogaster (fruit fly): CG10809
- Rattus norvegicus (rat): Ankrd54
- Danio rerio (zebrafish): ankrd54

References
- Samuels AL et al. Liar, a novel Lyn-binding nuclear/cytoplasmic shuttling protein that influences erythropoietin-induced differentiation. Blood 113:3845-56 (2009) doi:10.1182/blood-2008-04-153452
